ethanolamine ammonia-lyase small subunit
KEGG ortholog K03736
Symbol: eutC
EC: 4.3.1.7

## Reactions catalysed
* Ethanolamine <=> Acetaldehyde + Ammonia (R00749)

## Pathways
* Glycerophospholipid metabolism (map00564)
* Metabolic pathways (map01100)

## Functional classification
* Enzymes > 4. Lyases > 4.3  Carbon-nitrogen lyases > 4.3.1  Ammonia-lyases > 4.3.1.7  ethanolamine ammonia-lyase

## Genes in model organisms
* Escherichia coli K-12 MG1655: eutC
* Pseudomonas aeruginosa PAO1: PA4025

## Cross-references
* GO: 0008851

## References
* Kofoid E et al. The 17-gene ethanolamine (eut) operon of Salmonella typhimurium encodes five homologues of carboxysome shell proteins. J Bacteriol 181:5317-29 (1999) doi:10.1128/JB.181.17.5317-5329.1999
* Brinsmade SR et al. Minimal functions and physiological conditions required for growth of salmonella enterica on ethanolamine in the absence of the metabolosome. J Bacteriol 187:8039-46 (2005) doi:10.1128/JB.187.23.8039-8046.2005
